EIF3L: innate immunity interactions
Curated in InnateDB. Organism: Homo sapiens.

- EIF3L interacts with Stat3 (physical association). pull down, epithelial cell, embryonic kidney cell line, PMID 24013128
- RNF2 interacts with EIF3L (physical association). anti bait coimmunoprecipitation, epithelial cell, prostate gland, PMID 24457600; affinity chromatography technology, PMID 24457600